aldehyde oxygenase (deformylating)
Rhea reaction RHEA:21440

Enzyme classification: EC 4.1.99.5, aldehyde oxygenase (deformylating)
Equation: a long-chain fatty aldehyde + 2 NADPH + O2 + H(+) = a long-chain alkane + formate + 2 NADP(+) + H2O
Left side:
- a long-chain fatty aldehyde [long-chain fatty aldehyde]: CHEBI:17176; formula CHOR, charge 0; SMILES *C=O
- O2 [dioxygen]: CHEBI:15379; formula O2, charge 0; SMILES O=O
- H(+) [hydron]: CHEBI:15378; formula H, charge 1; SMILES [H+]
- 2 x NADPH [NADPH(4−)]: CHEBI:57783; formula C21H26N7O17P3, charge -4; SMILES NC(=O)C1=CN([C@@H]2O[C@H](COP(=O)([O-])OP(=O)([O-])OC[C@H]3O[C@@H](n4cnc5c(N)ncnc54)[C@H](OP(=O)([O-])[O-])[C@@H]3O)[C@@H](O)[C@H]2O)C=CC1
Right side:
- a long-chain alkane [long-chain alkane]: CHEBI:83563; formula HR, charge 0; SMILES *[H]
- formate: CHEBI:15740; formula CHO2, charge -1; SMILES O=C[O-]
- H2O [water]: CHEBI:15377; formula H2O, charge 0; SMILES O
- 2 x NADP(+) [NADP(3−)]: CHEBI:58349; formula C21H25N7O17P3, charge -3; SMILES NC(=O)c1ccc[n+]([C@@H]2O[C@H](COP(=O)([O-])OP(=O)([O-])OC[C@H]3O[C@@H](n4cnc5c(N)ncnc54)[C@H](OP(=O)([O-])[O-])[C@@H]3O)[C@@H](O)[C@H]2O)c1
Reaction SMILES (left to right): *C([H])=O.NC(=O)C1=CN([C@@H]2O[C@H](COP(=O)([O-])OP(=O)([O-])OC[C@H]3O[C@@H](N4C=NC5=C4N=CN=C5N)[C@H](OP(=O)([O-])[O-])[C@@H]3O)[C@@H](O)[C@H]2O)C=CC1.NC(=O)C1=CN([C@@H]2O[C@H](COP(=O)([O-])OP(=O)([O-])OC[C@H]3O[C@@H](N4C=NC5=C4N=CN=C5N)[C@H](OP(=O)([O-])[O-])[C@@H]3O)[C@@H](O)[C@H]2O)C=CC1.O=O.[H+]>>*[H].[H]C(=O)[O-].NC(=O)C1=CC=C[N+]([C@@H]2O[C@H](COP(=O)([O-])OP(=O)([O-])OC[C@H]3O[C@@H](N4C=NC5=C4N=CN=C5N)[C@H](OP(=O)([O-])[O-])[C@@H]3O)[C@@H](O)[C@H]2O)=C1.NC(=O)C1=CC=C[N+]([C@@H]2O[C@H](COP(=O)([O-])OP(=O)([O-])OC[C@H]3O[C@@H](N4C=NC5=C4N=CN=C5N)[C@H](OP(=O)([O-])[O-])[C@@H]3O)[C@@H](O)[C@H]2O)=C1.[H]O[H]
Status: approved, chemically balanced.
Gene Ontology function: GO:0071771 aldehyde oxygenase (deformylating) activity
Cross-references: MetaCyc RXN-13262
General form of 1 reaction(s):
- octadecanal + 2 NADPH + O2 + H(+) = heptadecane + formate + 2 NADP(+) + H2O (RHEA:30415)

Enzymes curated in Swiss-Prot (25 proteins, 7 organisms):
- Arabidopsis thaliana (Mouse-ear cress): CER1, Very-long-chain aldehyde decarbonylase CER1 (F4HVY0; experimental; PMID:21386033, PMID:22773744); CER3, Very-long-chain aldehyde decarbonylase CER3 (Q8H1Z0; by similarity)
- Nostoc punctiforme (strain ATCC 29133 / PCC 73102): Npun_R1711, Aldehyde decarbonylase (B2J1M1; experimental; PMID:21341652)
- Oryza sativa subsp. japonica (Rice): GL1-9, Very-long-chain aldehyde decarbonylase GL1-9 (Q0D4G3; by similarity); GL1-11, Very-long-chain aldehyde decarbonylase GL1-11 (Q2QZ14; by similarity); GL1-3, Very-long-chain aldehyde decarbonylase GL1-3 (Q67WQ7; by similarity); GL1-8, Very-long-chain aldehyde decarbonylase GL1-8 (Q69L93; by similarity); GL1-1, Very-long-chain aldehyde decarbonylase GL1-1 (Q69PA8; by similarity); GL1-2, Very-long-chain aldehyde decarbonylase GL1-2 (Q6ETL8; by similarity); GL1-6, Very-long-chain aldehyde decarbonylase GL1-6 (Q6K3D8; by similarity); GL1-4, Very-long-chain aldehyde decarbonylase GL1-4 (Q6K9F6; by similarity); GL1-5, Very-long-chain aldehyde decarbonylase GL1-5 (Q7XDI3; experimental; PMID:17138699); GL1-7, Very-long-chain aldehyde decarbonylase GL1-7 (Q7XPZ4; by similarity); GL1-10, Very-long-chain aldehyde decarbonylase GL1-10 (Q9AV39; by similarity)
- Oryza sativa subsp. indica (Rice): GL1-6, Very-long-chain aldehyde decarbonylase GL1-6 (A2XAY1; by similarity); GL1-1, Very-long-chain aldehyde decarbonylase GL1-1 (A2Z1F5; by similarity); GL1-4, Very-long-chain aldehyde decarbonylase GL1-4 (B8AFI3; by similarity); GL1-2, Very-long-chain aldehyde decarbonylase GL1-2 (B8AIW3; by similarity); GL1-9, Very-long-chain aldehyde decarbonylase GL1-9 (B8B4W4; by similarity); GL18, Very-long-chain aldehyde decarbonylase GL1-8 (B8B6I2; by similarity); GL1-5, Very-long-chain aldehyde decarbonylase GL1-5 (B8BHF1; by similarity); GL1-11, Very-long-chain aldehyde decarbonylase GL1-11 (B8BIM2; by similarity)
- Prochlorococcus marinus (strain MIT 9313): PMT_1231, Aldehyde decarbonylase (Q7V6D4; by sequence model)
- Synechococcus elongatus (strain ATCC 33912 / PCC 7942 / FACHB-805) (Anacystis nidulans R2): Synpcc7942_1593, Aldehyde decarbonylase (Q54764; by sequence model)
- Synechocystis sp. (strain ATCC 27184 / PCC 6803 / Kazusa): sll0208, Aldehyde decarbonylase (Q55688; by sequence model)

Literature: PMID:6593720, PMID:20671186, PMID:21341652, PMID:22947199
